Gluconeogenesis in Halobacterium salinarum (strain ATCC 29341 / DSM 671 / R1)

Class: Carbohydrate biosynthesis

Member: Fructose-1,6-bisphosphatase class 1, gene fbp (OE_2020F), UniProt B0R3Y1, EC 3.1.3.11
  beta-D-fructose 1,6-bisphosphate + H2O = beta-D-fructose 6-phosphate + phosphate [RHEA:11064]
  Cofactors: Mg(2+)
  Location: Cytoplasm
  Evidence for the pathway: by sequence model
